Left side:
- cholesterol: CHEBI:16113; formula C27H46O, charge 0; SMILES CC(C)CCC[C@@H](C)[C@H]1CC[C@H]2[C@@H]3CC=C4C[C@@H](O)CC[C@]4(C)[C@H]3CC[C@]12C
- reduced [NADPH--hemoprotein reductase]: GENERIC:11964; reactive part FMNH2 (CHEBI:57618)
- O2 [dioxygen]: CHEBI:15379; formula O2, charge 0; SMILES O=O
Right side:
- (24R)-hydroxycholesterol [(24R)-24-hydroxycholesterol]: CHEBI:50516; formula C27H46O2, charge 0; SMILES CC(C)[C@H](O)CC[C@@H](C)[C@H]1CC[C@H]2[C@@H]3CC=C4C[C@@H](O)CC[C@]4(C)[C@H]3CC[C@]12C
- oxidized [NADPH--hemoprotein reductase]: GENERIC:11965; reactive part FMN (CHEBI:58210)
- H2O [water]: CHEBI:15377; formula H2O, charge 0; SMILES O
- H(+) [hydron]: CHEBI:15378; formula H, charge 1; SMILES [H+]
Reaction SMILES (left to right): [H][C@@]12C/C=C3/C[C@@H](O)CC[C@]3(C)[C@@]1([H])CC[C@@]1(C)[C@@]2([H])CC[C@]1([H])[C@H](C)CCCC(C)C.CC1=C(C)C=C2C(=C1)NC1=C(NC(=O)NC1=O)N2C[C@H](O)[C@H](O)[C@H](O)COP(=O)([O-])[O-].O=O>>[H][C@@]12C/C=C3/C[C@@H](O)CC[C@]3(C)[C@@]1([H])CC[C@@]1(C)[C@@]2([H])CC[C@]1([H])[C@H](C)CC[C@@H](O)C(C)C.CC1=C(C)C=C2C(=C1)/N=C1/C(=O)[N-]C(=O)N=C1N2C[C@H](O)[C@H](O)[C@H](O)COP(=O)([O-])[O-].[H]O[H].[H+]
Status: approved, chemically balanced.

Enzymes curated in Swiss-Prot (1 proteins, 1 organisms):
- Homo sapiens (Human): CYP3A4, Cytochrome P450 3A4 (P08684; physiological direction left-to-right; experimental; PMID:21576599)

Literature: PMID:21576599

These participants make up RHEA:46144: cholesterol + reduced [NADPH--hemoprotein reductase] + O2 = (24R)-hydroxycholesterol + oxidized [NADPH--hemoprotein reductase] + H2O + H(+)
